MNXR160862: Phospholipase A2 (20:5(5Z,8Z,11Z,14Z,17Z)/22:6(4Z,7Z,10Z,13Z,16Z,19Z)) (phosphatidylcholine)

Reaction: 1-20:5(5Z,8Z,11Z,14Z,17Z)-2-lysophosphatidylcholine + (4Z,7Z,10Z,13Z,16Z,19Z)-docosahexaenoate = Phosphatidylcholine(20:5(5Z,8Z,11Z,14Z,17Z)/22:6(4Z,7Z,10Z,13Z,16Z,19Z)) + H2O
Not balanced or not checked.

The same reaction in each source database:
- BiGG PLA2PC_EPA_DHA_c (Phospholipase A2 (20:5(5Z,8Z,11Z,14Z,17Z)/22:6(4Z,7Z,10Z,13Z,16Z,19Z)) (phosphatidylcholine)): H+ + Cervonic acid, C22:6 n-3 + 1-20:5(5Z,8Z,11Z,14Z,17Z)-2-lysophosphatidylcholine = H2O H2O + Phosphatidylcholine(20:5(5Z,8Z,11Z,14Z,17Z)/22:6(4Z,7Z,10Z,13Z,16Z,19Z))
